yeiE
Escherichia coli K-12 MG1655, RegulonDB 14.5

Location: 2248737-2249618, reverse strand
Promoter sequences: the transcription start is the capital letter

Genes in order:
1. yeiE (b2157): DNA-binding transcriptional dual regulator YeiE

Transcription units:
- yeiE; repressed by Nac. Weak evidence.
